Caption: Tau phosphorylation and its involvement in long-term depression (LTD). (1) Calmodulin (CaM) detects a Ca2+ increment due to NMDAr activation, leading to protein phosphatase-2B (PP2B) activation and the subsequent activation of the PP1. (2) PP1 dephosphorylates Ser845 at the AMPAr subunit GluA1, Ser295 at PSD95, and GSK3β. (3) Active GSK3β leads to pTau near MD (microtubule domain). (4) pTau induced LTD by the dissociation of Tau/Fyn/PSD95 complex. (5) Dissociation of Tau/Fyn/PSD95 leads to disruption of interaction between GluA2 and with N-ethylmaleimide-sensitive factor (NSF) that cause clathrin-mediated endocytosis of receptors during NMDAr-LTD. (6) Inactive GSK3β (through the PI3K/AKT pathway) and dephosphorylated Tau (that recruits Fyn kinase to target the PSD95/NMDAr complex) promote long-term potentiation (LTP) (arrow = activation, flat line = inhibition).
Paper: Circuitry and Synaptic Dysfunction in Alzheimer's Disease: A New Tau Hypothesis. Siddhartha Mondragón-Rodríguez, et al. Neural Plast. 2020;2020:2960343. PMC7481966, F2
Pathway figure: Tau phosphorylation and its involvement in long-term depression (LTD)
